A biochemical reaction

## Equation
UDP-alpha-D-galactose + alpha-L-Fucosyl-1,2-beta-D-galactoside <=> UDP + alpha-D-Galactosyl-(1,3)-[alpha-L-fucosyl-(1,2)]-D-galactoside

## Compounds
  UDP (C00015, C9H14N2O12P2)
  UDP-alpha-D-galactose (C00052, C15H24N2O17P2)
  alpha-L-Fucosyl-1,2-beta-D-galactoside (C04648, C12H21O10R)
  alpha-D-Galactosyl-(1,3)-[alpha-L-fucosyl-(1,2)]-D-galactoside (C04866, C18H31O15R)

## Substrate-product pairs
  UDP / UDP-alpha-D-galactose (RC00005)
  alpha-L-Fucosyl-1,2-beta-D-galactoside / alpha-D-Galactosyl-(1,3)-[alpha-L-fucosyl-(1,2)]-D-galactoside (RC00049)

Name of this reaction: UDPgalactose:glycoprotein-alpha-L-fucosyl-(1,2)-D-galactose
KEGG reaction R04548

## Enzymes
  fucosylgalactoside 3-alpha-galactosyltransferase (EC 2.4.1.37)

## Cross-references
  RHEA: 14352
